acetyl-isoleucyl-glutamyl-threonyl-aspartyl-aldehyde
Homo sapiens, Comparative Toxicogenomics Database, MeSH C401206

Interactions in context:
- acetyl-isoleucyl-glutamyl-threonyl-aspartyl-aldehyde inhibits the reaction [hispanolone analog results in increased activity of CASP3 protein] (PMID 25930665)
- acetyl-isoleucyl-glutamyl-threonyl-aspartyl-aldehyde inhibits the reaction [Parathion results in increased activity of CASP3 protein] (PMID 11032765)
- acetyl-isoleucyl-glutamyl-threonyl-aspartyl-aldehyde inhibits the reaction [phenylsaligenin cyclic phosphate results in increased activity of CASP3 protein] (PMID 11032765)
- acetyl-isoleucyl-glutamyl-threonyl-aspartyl-aldehyde inhibits the reaction [TNFSF10 protein promotes the reaction [hispanolone analog results in increased activity of CASP3 protein]] (PMID 25930665)
- acetyl-isoleucyl-glutamyl-threonyl-aspartyl-aldehyde inhibits the reaction [hispanolone analog results in increased activity of CASP8 protein] (PMID 25930665)
- acetyl-isoleucyl-glutamyl-threonyl-aspartyl-aldehyde inhibits the reaction [TNFSF10 protein promotes the reaction [hispanolone analog results in increased activity of CASP8 protein]] (PMID 25930665)
- acetyl-isoleucyl-glutamyl-threonyl-aspartyl-aldehyde inhibits the reaction [hispanolone analog results in increased activity of CASP9 protein] (PMID 25930665)
- acetyl-isoleucyl-glutamyl-threonyl-aspartyl-aldehyde inhibits the reaction [TNFSF10 protein promotes the reaction [hispanolone analog results in increased activity of CASP9 protein]] (PMID 25930665)

Effects on cell and tissue processes:
- acetyl-isoleucyl-glutamyl-threonyl-aspartyl-aldehyde inhibits the reaction [Arsenic Trioxide results in increased apoptotic process], in Bone Marrow, Myeloid Cells, Cell Line, Tumor (PMID 10721769)
- acetyl-isoleucyl-glutamyl-threonyl-aspartyl-aldehyde inhibits the reaction [hispanolone analog results in increased apoptotic process], in Hep G2 Cells (PMID 25930665)
